Reaction: pyruvate + phosphate = phosphoenolpyruvate + H2O
Mass and charge balanced.

The same reaction in each source database:
- BiGG: Phosphate + Pyruvate = H2O H2O + Phosphoenolpyruvate
- KEGG: Phosphoenolpyruvate + H2O <=> Pyruvate + Orthophosphate
- MetaCyc: H2O + phosphoenolpyruvate => pyruvate + phosphate
- Rhea: phosphoenolpyruvate + H2O = pyruvate + phosphate
- SABIO-RK: Phosphoenolpyruvate + H2O = Pyruvate + Phosphate
- ModelSEED: H2O + Phosphoenolpyruvate = Phosphate + Pyruvate

Names: Phosphoenol pyruvate phosphatase; phosphoenolpyruvate phosphohydrolase; Phosphoenolpyruvate phosphohydrolase; PEP phosphatase; R00208; phosphoenolpyruvate phosphatase; alkaline phosphatase; acid phosphatase; N-acylneuraminate-9-phosphatase; phosphonopyruvate hydrolase
EC numbers: 3.1.3.1 (alkaline phosphatase); 3.1.3.2 (acid phosphatase); 3.1.3.29 (N-acylneuraminate-9-phosphatase); 3.1.3.60 (phosphoenolpyruvate phosphatase); 3.11.1.3 (phosphonopyruvate hydrolase)
Source identifiers: BiGG PGAM1_PhosHydro, KEGG R00208, MetaCyc PHOSPHOENOLPYRUVATE-PHOSPHATASE-RXN, Rhea 19997, SABIO-RK 742, ModelSEED rxn00153
MetaNetX MNXR102525
